Relations of Homo sapiens SLC29A1 in Recon X, through Pathway Commons
Pathway Commons derived these pairs by rule from the database's reactions. Any PMIDs belong to those reactions, and may not test the pair.

SLC29A1 catalyses a step that follows the step catalysed by ADA [PMID 10722669, 12381379, 12838422, 14607828, 15016824]; AHCY [PMID 2596825, 10722669, 12590576, 12838422, 14607828]; AHCYL2 [PMID 10722669, 12838422, 14607828]; CDA [PMID 7923172, 8001985, 8422236, 10722669, 12838422, 14607828 and 2 more]; CPS1 [PMID 1550832, 10722669, 12838422, 14607828]; FASN [PMID 1550832, 8438778, 10722669, 12838422, 14607828]; HMGCR [PMID 9923963, 10722669, 11306702, 12838422, 14607828]; NT5C [PMID 4291247, 10722669, 12838422, 14607828]; NT5C2 [PMID 2159925, 8450671, 9605565, 10722669, 11133996, 12838422 and 8 more]; NT5C3A [PMID 10722669, 11795870, 12838422, 14607828]; NT5M [PMID 10722669, 10899995, 12838422, 14607828]; PNP [PMID 6087295, 9305963, 10722669, 12838422, 14607828, 14706628]; SLC28A2 [PMID 9605565, 9647364, 10722669, 12838422, 12856181, 14607828 and 9 more]; SLC28A3 [PMID 9605565, 9647364, 10722669, 12838422, 12856181, 14607828 and 9 more]; SLC29A2 [PMID 9693094, 10722669, 12838422, 14607828]; SLC29A3 [PMID 2925670, 10722669, 12838422, 14607828, 15701636]; TYMP [PMID 718961, 7028324, 9693094, 10722669, 12838422, 14607828]; UPP2 [PMID 7488099, 10722669, 11278417, 12084455, 12838422, 12849978 and 1 more].
SLC29A1 catalyses a step that precedes the step catalysed by ADA [PMID 9396714, 10722669, 11179696, 12381379, 12838422, 14607828 and 5 more]; ADK [PMID 10722669, 12838422, 14607828]; AHCY [PMID 2596825, 10722669, 12590576, 12838422, 14607828]; CDA [PMID 7923172, 8001985, 8422236, 10722669, 12838422, 14607828 and 2 more]; FASN [PMID 1550832, 8438778, 10722669, 12838422, 14607828]; HMGCR [PMID 9923963, 10722669, 11306702, 12838422, 14607828]; PNP [PMID 6087295, 9305963, 10722669, 12838422, 14607828, 14706628]; SLC28A2 [PMID 9605565, 9647364, 10722669, 12838422, 12856181, 15861032 and 8 more]; SLC28A3 [PMID 9605565, 9647364, 10722669, 12838422, 12856181, 15861032 and 8 more]; SLC29A2 [PMID 10722669, 12838422, 14607828]; SLC29A3 [PMID 2925670, 9693094, 10722669, 12838422, 14607828, 15701636]; TK1 [PMID 9693094, 10722669, 12838422, 14607828]; TK2 [PMID 9342341, 9693094, 10722669, 12535661, 12838422, 14607828]; TYMP [PMID 718961, 7028324, 9693094, 10722669, 12838422, 14607828]; UCK1 [PMID 8812458, 10722669, 11306702, 12199906, 12838422, 14607828]; UCK2 [PMID 8812458, 10722669, 11306702, 12199906, 12838422, 14607828]; UPP2 [PMID 7488099, 10722669, 11278417, 12084455, 12838422, 12849978 and 1 more].
SLC29A1 controls transport of the chemical adenosine [PMID 8986748, 9478986, 10722669, 12838422, 14607828]; cytidine [PMID 8986748, 9478986, 10722669, 12838422, 14607828]; guanosine [PMID 8986748, 9478986, 10722669, 12838422, 14607828]; inosine [PMID 8986748, 9478986, 10722669, 12838422, 14607828]; thymidine [PMID 8986748, 9478986, 9693094, 10722669, 12838422, 14607828]; uridine [PMID 8986748, 9478986, 10722669, 12838422, 14607828].